Reaction: PMF (MNXM01) [side 1] + Oxidized rieske (MNXM1093497) [side 1] + Plastoquinol (MNXM145595) [side 1] = PMF (MNXM01) [side 2] + Plastosemiquinone located at the luminal side of the Cytochrome-b6/f complex (MNXM1094029) [side 1] + Reduced rieske (MNXM1094093) [side 1]
Not balanced or not checked. Transport between compartments.
Compounds:
- PMF (MNXM01; mnx:PMF), H, charge 1, SMILES [H+]
- Oxidized rieske (MNXM1093497; biggM:oxRieskeB6)
- Plastoquinol (MNXM145595; biggM:pqh2)
- Plastosemiquinone located at the luminal side of the Cytochrome-b6/f complex (MNXM1094029; biggM:pqhb6l)
- Reduced rieske (MNXM1094093; biggM:rdRieskeB6)

The same reaction in each source database:
- BiGG: H+ [periplasm] + Plastosemiquinone located at the luminal side of the Cytochrome-b6/f complex [y] + Reduced rieske B6 [y] = Oxidized rieske B6 [y] + Plastoquinol [y]
- BiGG: H+ [lysosome] + Plastosemiquinone located at the luminal side of the Cytochrome-b6/f complex [u] + Reduced rieske B6 [u] = Plastoquinol [u] + Oxidized rieske B6 [u]

Names: Cytochrome b6/f complex periplasm; Cytochrome b6/f complex

Source identifiers: BiGG CBFCpa, BiGG CBFCua
MetaNetX MNXR155057
